Calcium acetate (USP)
KEGG drug D00931
Also called: Phoslo (TN)

Properties
Formula: (C2H3O2)2. Ca
Exact mass: 157.9892
Mol weight: 158.17

Efficacy
Antihyperphosphatemic

Interactions
DDI search

Class
Gastrointestinal agent
DG01980  Calcium

Products
CALCIUM ACETATE (American Health Packaging) ,

Classification
Anatomical Therapeutic Chemical (ATC) classification > V VARIOUS > V03 ALL OTHER THERAPEUTIC PRODUCTS > V03A ALL OTHER THERAPEUTIC PRODUCTS > V03AE Drugs for treatment of hyperkalemia and hyperphosphatemia > V03AE07 Calcium acetate
USP drug classification > Electrolytes/Minerals/Metals/Vitamins > Phosphate Binders > Calcium Acetate
Drug groups > Gastrointestinal agent > DG01980  Calcium > DG01299  Calcium acetate

Comment
ATC code: V03AE07
Chemical structure group: DG01299
Product (DG01299): D00931<US>

Cross-references
CAS: 62-54-4
PubChem: 7847994
LigandBox: D00931
NIKKAJI: J4.823B
